Organism: Homo sapiens

Steps (the source gives no order):

Step 1: FASTKD5 binds 12S rRNA and mitochondrial mRNAs
Inputs: 12S rRNA, MT-ATP6 mRNA,MT-ATP8 mRNA,MT-CO1 mRNA,MT-CO2 MRNA,MT-CO3, MT-CYB mRNA, MT-ND1 MRNA,MT-ND2,MT-ND4 mRNA,MT-ND4L mRNA, MT-ND5 mRNA,MT-ND6 mRNA + FASTKD5
Outputs: FASTKD5:12S rRNA, mitochondrial mRNAs
Takes place in: mitochondrial matrix
Fas-Activated Serine-Threonine Kinase Domains 5 (FASTKD5) binds 12S rRNA and all mitochondrial mRNAs except MT-ND3 (Antonicka and Shoubridge 2015). Reduced expression of FASTKD5 causes defects in RNA processing that result in the accumulation of MT-ND1, MT-ND2, and MT-CO2 mRNAs and unprocessed H-strand transcripts containing coding regions of MT-CO1, MT-ATP6, MT-ATP8, MT-CO3, MT-ND5, and MT CYTB (Antonicka and Shoubridge 2015, Ohkubo et al. 2021), regions that do not have flanking tRNAs processed by RNase P and RNase Z. FASTKD5 appears to participate in non-canonical mitochondrial RNA processing. Overall, a reduction in FASTKD5 produced a reduction in large and small mitochondrial ribosome subunits (Antonicka and Shoubridge 2015) and respiratory complex IV (Antonicka and Shoubridge 2015, Ohkubo et al. 2021)..
Where:
  12S rRNA, MT-ATP6 mRNA,MT-ATP8 mRNA,MT-CO1 mRNA,MT-CO2 MRNA,MT-CO3, MT-CYB mRNA, MT-ND1 MRNA,MT-ND2,MT-ND4 mRNA,MT-ND4L mRNA, MT-ND5 mRNA,MT-ND6 mRNA = any of MT-RNR1 (RNA), MT-ATP6 mRNA, MT-ATP8 mRNA, MT-CO1 mRNA, MT-CO2 mRNA, MT-CO3 mRNA, MT-CYB mRNA, MT-ND1 mRNA, MT-ND2 mRNA, MT-ND4 mRNA, MT-ND4L mRNA, MT-ND5 mRNA, MT-ND6 mRNA
  FASTKD5:12S rRNA, mitochondrial mRNAs = complex of 12S rRNA, MT-ATP6 mRNA,MT-ATP8 mRNA,MT-CO1 mRNA,MT-CO2 MRNA,MT-CO3, MT-CYB mRNA, MT-ND1 MRNA,MT-ND2,MT-ND4 mRNA,MT-ND4L mRNA, MT-ND5 mRNA,MT-ND6 mRNA, FASTKD5
Evidence (PubMed): 25683715, 34748562

Step 2: FASTKD2 binds 16S rRNA and MT-ND6 mRNA
Inputs: FASTKD2 + 16S rRNA,MT-ND6 mRNA
Outputs: FASTKD2:16S rRNA,MT-ND6 mRNA
Takes place in: mitochondrial matrix
Fas Activated Serine-Threonine Kinase Domains 2 (FASTKD2) binds 16S rRNA (Antonicka and Shoubridge 2015, Popow et al. 2015) and the coding region of the MT-ND6 mRNA, which encodes a subunit of NADH dehydrogenase (Popow et al. 2015). Deletion of FASTKD2 causes aberrant processing and reduced expression of 16S rRNA and MT-ND6 mRNA (Popow et al. 2015). FASTKD2 interacts with RNA granule proteins, ribosomal proteins, MTERFD1, TRUB2, WBSCR16, and NGRN (Antonicka et al. 2017). Mutations in FASTKD2 are associated with deficiencies in oxidative phosphorylation complexes and impaired mitochondrial function (Wei et al. 2020).
Where:
  16S rRNA,MT-ND6 mRNA = any of MT-RNR2 (RNA), MT-ND6 mRNA
  FASTKD2:16S rRNA,MT-ND6 mRNA = complex of FASTKD2, 16S rRNA,MT-ND6 mRNA
Evidence (PubMed): 27974379, 25683715, 26370583

Step 3: TBRG4 (FASTKD4) binds mitochondrial rRNAs and mRNAs
Inputs: 12S rRNA,16S rRNA, MT-ATP6 mRNA, MTCO1,2,3 mRNA,MT-CYB mRNA,MT-ND1,2,3,4,5,6 mRNA + TBRG4 (FASTKD4)
Outputs: TBRG4:12S rRNA,16S rRNA, MT-ATP6 mRNA, MTCO1,2,3 mRNA,MT-CYB mRNA,MT-ND1,2,3,4,5,6 mRNA
Takes place in: mitochondrial matrix
TBRG4 (also called FASTKD4) binds most RNAs encoded by the heavy strand of mitochondrial DNA and enhances their steady state levels (Wolf and Mootha 2014, Boehm et al. 2017, Ohkubo et al. 2021). Large mitochondrial precursor RNAs are processed by cleavage at the tRNA sequences that flank most protein coding sequences; however, TBRG4 promotes expression of RNAs that are not flanked by tRNA genes (MT-ND5, MT-CYB, MT-CO1, MT-CO3 and MT-ATP8/6) and, therefore plays a role in processing the mRNAs or protecting the processed, products from degradation by SUPV3L1:PNPT1 (Boehm et al. 2017). Absence of TBGR4 causes increased degradation of MT-CO1, MT-ND3, and MT-CO2 mRNAs and decreased processing of MT-ND5 and MT-CYB mRNAs (Boehm et al. 2014). TBRG4 also binds tRNAE, which is complementary to the MT-ND5/MT-CYB processing site (Ohkubo et al. 2021).
Where:
  12S rRNA,16S rRNA, MT-ATP6 mRNA, MTCO1,2,3 mRNA,MT-CYB mRNA,MT-ND1,2,3,4,5,6 mRNA = any of MT-RNR1 (RNA), MT-RNR2 (RNA), MT-ATP6 mRNA, MT-CO1 mRNA, MT-CO2 mRNA, MT-CO3 mRNA, MT-CYB mRNA, MT-ND1 mRNA, MT-ND2 mRNA, MT-ND3 mRNA, MT-ND4 mRNA, MT-ND5 mRNA, MT-ND6 mRNA
  TBRG4:12S rRNA,16S rRNA, MT-ATP6 mRNA, MTCO1,2,3 mRNA,MT-CYB mRNA,MT-ND1,2,3,4,5,6 mRNA = complex of 12S rRNA,16S rRNA, MT-ATP6 mRNA, MTCO1,2,3 mRNA,MT-CYB mRNA,MT-ND1,2,3,4,5,6 mRNA, TBRG4 (FASTKD4)
Evidence (PubMed): 24746820, 28335001, 34748562

Step 4: FASTK binds MT-ND6 mRNA
Inputs: FASTK (35-549) + MT-ND6 mRNA
Outputs: FASTK:MT-ND6 mRNA
Takes place in: mitochondrial matrix
The mitochondrial form of FASTK binds several sites in the 3' UTR of the MT-ND6 mRNA and precursors of the MT-ND6 mRNA and prevents degradation of the RNAs by the degradosome (SUPV3L1:PNPT1) (Jourdain et al. 2015). Absence of FASTK results in much lower levels of MT-ND6 mRNA and reduced activity of the NADH dehydrogenase complex (Jourdain et al. 2015).
Where:
  FASTK:MT-ND6 mRNA = complex of FASTK (35-549), MT-ND6 mRNA
Evidence (PubMed): 25704814

Genes (19): FASTK, FASTKD2, FASTKD4, FASTKD5, MT-ATP6, MT-ATP8, MT-CO1, MT-CO2, MT-CO3, MT-CYB, MT-ND1, MT-ND2, MT-ND3, MT-ND4, MT-ND4L, MT-ND5, MT-ND6, MT-RNR1, MT-RNR2

Pathway: FASTK family proteins regulate processing and stability of mitochondrial RNAs
Reactome R-HSA-9837092; GO: regulation of mitochondrial mRNA stability (GO:0044528)

Parent pathway: Mitochondrial RNA degradation

Fas-activated serine/threonine kinase (FASTK) and its homologs FASTKD1-5 each contain three conserved domains (FAST_1, FAST_2, and RAP) that bind RNA (Castello et al. 2012, Baltz et al. 2012). FASTKD1-5 and the short isoform of FASTK localize to mitochondria where they participate in regulating the processing and stability of RNA (Simarro et al. 2010, reviewed in Jourdain et al. 2017).
FASTK interacts with the 3' end of the MT-ND6 mRNA and protects the mRNA from degradation by the degradosome, SUPV3L1:PNPT1 (Jourdain et al. 2015). The MT-ND6 mRNA is unusual in being processed from the large L-strand precursor without flanking tRNA genes and thus without canonical processing by RNAse P and RNase Z. FASTK may, therefore, participate in an uncharacterized non-canonical mechanism of RNA processing or protect 3' ends produced by such a mechanism.
FASTKD1 acts to reduce the abundance of the MT-ND3 mRNA by an uncharacterized mechanism (Boehm et al. 2017).
FASTKD2 binds the 16S rRNA and the MT-ND6 mRNA and participates in their processing and expression (Antonicka and Shoubridge 2015, Popow et al. 2015). FASTKD2 interacts with several mitochondrial proteins including MTERFD1, TRUB2, WBSCR16, and NGRN (Antonicka et al. 2017).
FASTKD3 increases levels of five mitochondrial mRNAs (MT-ND2, MT-ND3, MT-CYB, MT-CO2, and the MT-ATP8/6 bicistronic mRNA) and increases translation of MT-CO1 mRNA through uncharacterized mechanisms (Boehm et al. 2016, Ohkubo et al. 2021).
TBRG4 (FASTKD4) binds most RNAs transcribed from the H-strand and enhances the expression levels of MT-ATP8/6, MT-CO1, MT-CO2, MT-CO3, MT-ND3, MT-CYB, and MT-ND5 mRNAs (Wolf and Mootha 2014, Boehm et al. 2017, Ohkubo et al. 2021). TBRG4 stabilizes MT-CO1, MT-ND3, and MT-CO2 mRNAs and assists the processing of MT-ND5 and MT-CYB mRNAs (Boehm et al. 2017, Ohkubo et al. 2021).
FASTKD5 binds 12S rRNA and all mRNAs except MT-ND3 and reduces levels of MT-ATP8/6, MT-CO1, MT-CO3, MT-ND5, and MT-CYB mRNAs (Antonicka and Shoubridge 2015, Ohkubo et al. 2021). .
Evidence (PubMed): 22658674, 24746820, 25704814, 20869947, 27789713, 27974379, 29036396, 25683715, 22681889, 26370583, 28335001, 34748562